KRT31 (keratin 31)
Signalling relations curated in SPIKE. Organism: Homo sapiens.

- Interacts with: YWHAG (Y2H) [PMID 17145710, 17353931]; ELF3 (Y2H) [PMID 17145710, 17353931]; DGKB (Y2H) [PMID 17145710, 17353931]; TWF2 (Y2H) [PMID 17145710, 17353931]; STK38L (Y2H) [PMID 17145710, 17353931]; DNPEP (Y2H) [PMID 17145710, 17353931]; DLG3 (Y2H) [PMID 17145710, 17353931]; CDC20 (Y2H) [PMID 17145710, 17353931]; CDK12 (Y2H) [PMID 17145710, 17353931]; PLEKHB2 (Y2H) [PMID 17145710, 17353931]; CDC25B (Y2H) [PMID 17145710, 17353931]; ATG12 (Y2H) [PMID 17145710, 17353931]; ATN1 (IP) [PMID 16713569]; LYAR (IP) [PMID 17353931]; BAK1 (Y2H) [PMID 17145710, 17353931]